Glycine, serine and cysteine metabolism

Organism: Neospora caninum Liverpool
Source: Library of Apicomplexan Metabolic Pathways (LAMP)

Enzymes:
- Glycerate dehydrogenase; EC Number: 1.1.1.29; Gene id: NCLIV_051810
- Phosphoglycerate dehydrogenase; EC Number: 1.1.1.95; Gene id: NCLIV_016450
- Glycine dehydrogenase; EC Number: 1.4.4.2; Gene id: Missing in annotation
- Dihydrolipoyl dehydrogenase; EC Number: 1.8.1.4; Gene id: NCLIV_044200
- Dihydrolipoyl dehydrogenase; EC Number: 1.8.1.4; Gene id: NCLIV_070190
- Serine hydroxymethyltransferase; EC Number: 2.1.2.1; Gene id: NCLIV_049400
- Aminomethyltransferase; EC Number: 2.1.2.10; Gene id: NCLIV_028840
- Aminomethyltransferase; EC Number: 2.1.2.10; Gene id: NCLIV_051210
- 5-aminolevulinate synthase; EC Number: 2.3.1.37; Gene id: NCLIV_027820
- Asparate transaminase; EC Number: 2.6.1.1; Gene id: NCLIV_064760
- Serine/pyruvate transaminase; EC Number: 2.6.1.51; Gene id: NCLIV_016150
- Phosphoserine transaminase; EC Number: 2.6.1.52; Gene id: NCLIV_061600
- Glycerate kinase; EC Number: 2.7.1.31; Gene id: NCLIV_018750
- 3-mercaptopyruvate sulfurtransferase; EC Number: 2.8.1.2; Gene id: NCLIV_070240
- Phosphoserine phosphatase; EC Number: 3.1.3.3; Gene id: NCLIV_005930
- Cystathionine beta-synthase; EC Number: 4.2.1.22; Gene id: NCLIV_027350
- Cystathionine gamma-lyase; EC Number: 4.4.1.1; Gene id: NCLIV_056280
- Serine-tRNA ligase; EC Number: 6.1.1.11; Gene id: NCLIV_035390
- Serine-tRNA ligase; EC Number: 6.1.1.11; Gene id: NCLIV_066770
- Glycine-tRNA ligase; EC Number: 6.1.1.14; Gene id: NCLIV_008470
- Glycine-tRNA ligase; EC Number: 6.1.1.14; Gene id: NCLIV_029970
- Cysteine-tRNA ligase; EC Number: 6.1.1.16; Gene id: NCLIV_060470
- other listed genes: NC_LIV_tRNA_010006, NC_LIV_tRNA_010008, NC_LIV_tRNA_010009
- other listed genes: NC_LIV_tRNA_080004, NC_LIV_tRNA_090007, NC_LIV_tRNA_090011
- other listed genes: NC_LIV_tRNA_140008, NC_LIV_tRNA_140016
- other listed genes: NC_LIV_tRNA_020003, NC_LIV_tRNA_020004, NC_LIV_tRNA_020007
- other listed genes: NC_LIV_tRNA_040002, NC_LIV_tRNA_040007, NC_LIV_tRNA_050001
- other listed genes: NC_LIV_tRNA_110003, NC_LIV_tRNA_120012, NC_LIV_tRNA_130005
- other listed genes: NC_LIV_tRNA_080007, NC_LIV_tRNA_090008, NC_LIV_tRNA_090009

The Coccidians Toxoplasma gondii and Neospora caninum possess the ability to synthesise glycine, serine and cysteine. Toxoplasma and Neospora can synthesise serine with glycerate/glycerate-3-phosphate as the substrate. The Toxoplasma and Neospora genomes have the genes for the enzymes glycerate kinase, phosphoglycerate dehydrogenase, phosphoserine transaminase and phosphoserine phosphatase which lead to the de novo biosynthesis of serine. This is consistent with the previous observation that Toxoplasma can synthesise serine, whereas Plasmodium has an auxotrophic requirement for serine from hosts [1]. The presence of genes for the enzymes cystathionine beta-synthase (4.2.1.22) and cystathionine gamma-lyase (4.4.1.1) in T. gondii and N. caninum suggests that it can inter-convert serine into cysteine as in humans and in other animals. But, it has been suggested that Toxoplasma possesses an auxotrophic requirement for cysteine before [1]. These have led to the extension of glycine and serine metabolism pathway in MPMP into glycine, serine and cysteine metabolism pathway for Toxoplasma and Neospora here.
List of genes annotated as tRNA-Gly in N. caninum genome
List of genes annotated as tRNA-Ser in N. caninum genome
List of genes annotated as tRNA-Cys in N. caninum genome

Sources and fates of metabolites:
- substrate 3-P-D-glycerate, from Glycolysis
- substrate L-Glutamate, from Glutamate metabolism
- product 2-oxoglutarate, used in Tricarboxylic acid (TCA) cycle, Glutamate metabolism
- substrate 2-oxoglutarate, from Pyruvate metabolism, Tricarboxylic acid (TCA) cycle
- product L-Glutamate, used in Glutamate metabolism
- substrate Alanine, from Alanine metabolism
- product Pyruvate, used in Glycolysis, Pyruvate metabolism, Alanine metabolism
- substrate Tetrahydrofolate, from Folate biosynthesis
- product 5,10-methylene tetrahydrofolate, used in Folate biosynthesis
- substrate Succinyl-CoA, from Tricarboxylic acid (TCA) cycle
- product 5-aminolevulinate, used in Porphyrin metabolism
- substrate L-homocysteine, from Methionine metabolism
- product 2-oxobutanoate, used in Host?
- substrate Sulfite, from Host?
- product Thiosulfate, used in Host?
